A compound

Properties
* Formula: C21H42N7O14P
* Exact mass: 647.2527
* Mol weight: 647.57

The compound described above: 3'-Deoxydihydrostreptomycin 6-phosphate
KEGG compound C01266

Cross-references
* PubChem: 4485
* ChEBI: 28590
* NIKKAJI: J2.732.043K
